Organism: Homo sapiens

Complexes listed under this subunit:
- UFL1, UFM1, [this subunit], DDRGK1, CDK5RAP3 [PDB; PDB:8qfc]

Subunit: RPL10A